Metiamide
organism not stated, Comparative Toxicogenomics Database, MeSH D008785

Interactions in context:
- Metiamide binds to and results in decreased activity of HRH2 protein (PMID 32359)
